Caption: Essential neural circuitry of eyeblink conditioning. Blue lines indicate the conditioned stimulus pathway. Green lines indicate the unconditioned stimulus pathway. Red lines indicate the conditioned response pathway. Excitatory and inhibitory synapses are represented by + and −, respectively.
Paper: Eyeblink Classical Conditioning in Alcoholism and Fetal Alcohol Spectrum Disorders. Dominic T. Cheng, et al. Front Psychiatry. 2015;6:155. PMC4629452, F1
Pathway figure: Essential neural circuitry of eyeblink conditioning
